MNXR161579: Phospholipid: diacylglycerol acyltransferase (18:2(9Z,12Z)/16:0/16:1(9Z))

Reaction: 1,2-Diacyl-sn-glycerol(18:2(9Z,12Z)/16:0) (MNXM1091552) + Phosphatidylethanolamine(14:0/16:1(9Z)) (MNXM1093836) = Triacylglycerol (18:2(9Z,12Z)/16:0/16:1(9Z)) (MNXM1094222) + 1-tetradecanoyl-sn-glycero-3-phosphoethanolamine (MNXM1369092)
Not balanced or not checked.
Compounds:
- 1,2-Diacyl-sn-glycerol(18:2(9Z,12Z)/16:0) (MNXM1091552; biggM:12dgr182n6160)
- Phosphatidylethanolamine(14:0/16:1(9Z)) (MNXM1093836; biggM:pe1401619Z)
- Triacylglycerol (18:2(9Z,12Z)/16:0/16:1(9Z)) (MNXM1094222; biggM:tag182n61601619Z)
- 1-tetradecanoyl-sn-glycero-3-phosphoethanolamine (MNXM1369092; chebi:84299), C19H40NO7P, charge 0, SMILES CCCCCCCCCCCCCC(=O)OC[C@@H](O)COP(=O)([O-])OCC[NH3+]

The same reaction in each source database:
- BiGG PLDAGAT_LNA_PALM_HDE_PE_9_c (Phospholipid: diacylglycerol acyltransferase (18:2(9Z,12Z)/16:0/16:1(9Z))): 1-Acyl-sn-glycero-3-phosphoethanolamine (n-C14:0) + Triacylglycerol (18:2(9Z,12Z)/16:0/16:1(9Z)) = 1,2-Diacyl-sn-glycerol(18:2(9Z,12Z)/16:0) + Phosphatidylethanolamine(14:0/16:1(9Z))
